RHEA:84299: geranylgeranyl diphosphate + ATP = geranylgeranyl triphosphate + ADP

Participants:
- geranylgeranyl diphosphate [geranylgeranyl diphosphate(3−)]: CHEBI:57533; formula C20H33O7P2, charge -3; SMILES CC(C)=CCCC(C)=CCCC(C)=CCCC(C)=CCOP(=O)([O-])OP(=O)([O-])[O-]
- ATP [ATP(4−)]: CHEBI:30616; formula C10H12N5O13P3, charge -4; SMILES Nc1ncnc2c1ncn2[C@@H]1O[C@H](COP(=O)([O-])OP(=O)([O-])OP(=O)([O-])[O-])[C@@H](O)[C@H]1O
- geranylgeranyl triphosphate [geranylgeranyl triphosphate(4−)]: CHEBI:233665; formula C20H33O10P3, charge -4; SMILES CC(C)=CCCC(C)=CCCC(C)=CCCC(C)=CCOP(=O)([O-])OP(=O)([O-])OP(=O)([O-])[O-]
- ADP [ADP(3−)]: CHEBI:456216; formula C10H12N5O10P2, charge -3; SMILES Nc1ncnc2c1ncn2[C@@H]1O[C@H](COP(=O)([O-])OP(=O)([O-])[O-])[C@@H](O)[C@H]1O
Reaction SMILES (left to right): CC(C)=CCCC(C)=CCCC(C)=CCCC(C)=CCOP(=O)([O-])OP(=O)([O-])[O-].NC1=NC=NC2=C1N=CN2[C@@H]1O[C@H](COP(=O)([O-])OP(=O)([O-])OP(=O)([O-])[O-])[C@@H](O)[C@H]1O>>CC(C)=CCCC(C)=CCCC(C)=CCCC(C)=CCOP(=O)([O-])OP(=O)([O-])OP(=O)([O-])[O-].NC1=NC=NC2=C1N=CN2[C@@H]1O[C@H](COP(=O)([O-])OP(=O)([O-])[O-])[C@@H](O)[C@H]1O
Status: approved, chemically balanced.

Enzymes curated in Swiss-Prot (6 proteins, 6 organisms):
- Homo sapiens (Human): NME1, Nucleoside diphosphate kinase A (P15531; physiological direction left-to-right; experimental; PMID:10952986)
- Rattus norvegicus (Rat): Nme1, Nucleoside diphosphate kinase A (Q05982; physiological direction left-to-right; experimental; PMID:10952986)
- Bos taurus (Bovine): NME1, Nucleoside diphosphate kinase A (P52175; physiological direction left-to-right; by similarity)
- Canis lupus familiaris (Dog) (Canis familiaris): NME1, Nucleoside diphosphate kinase A (Q50KA9; physiological direction left-to-right; by similarity)
- Mus musculus (Mouse): Nme1, Nucleoside diphosphate kinase A (P15532; physiological direction left-to-right; by similarity)
- Pongo abelii (Sumatran orangutan) (Pongo pygmaeus abelii): NME1, Nucleoside diphosphate kinase A (Q5RC56; physiological direction left-to-right; by similarity)

Literature: PMID:10952986
